3,4-dihydroxy-5-all-trans-octaprenylbenzoate (cpd25893) in ModelSEED biochemistry

formula C47H69O4, charge -1, mass 698.0; SMILES CC(C)=CCC/C(C)=C/CC/C(C)=C/CC/C(C)=C/CC/C(C)=C/CC/C(C)=C/CC/C(C)=C/CC/C(C)=C/Cc1cc(C(=O)[O-])cc(O)c1O; InChIKey ZTGCMYPRIIAXFD-LHSBZCSKSA-M

Synonyms: 3,4-dihydroxy-5-[(2E,6E,10E,14E,18E,22E,26E)-3,7,11,15,19,23,27,31-octamethyldotriaconta-2,6,10,14,18,22,26,30-octaen-1-yl]benzoate; 3-(3,7,11,15,19,23-octamethyltetracosa-2,6,10,14,18,22-hexaenyl) -4,5-dihydroxy-benzoic acid; 3-all-trans-octaprenyl-4,5-dihydroxybenzoate; 3-octaprenyl-4,5-dihydroxybenzoate

MetaCyc CPD-9894; ChEBI 84452

Formed in:
- NADPH + O2 + H+ + 3-Octaprenyl-4-hydroxybenzoate => H2O + NADP + 3,4-dihydroxy-5-all-trans-octaprenylbenzoate (rxn25474, EC 1.14.13.-)
Consumed in:
- S-Adenosyl-L-methionine + 3,4-dihydroxy-5-all-trans-octaprenylbenzoate <=> S-Adenosyl-homocysteine + H+ + 3-(3,7,11,15,19,23-octamethyltetracosa-2,6,10,14,18,22-hexaenyl) -4-hydroxy-5-methoxy-benzoic acid (rxn22114, EC 2.1.1.114)